Organism: Homo sapiens

Steps (the source gives no order; links and order are inferred where one step's product is used by another):

(1)
MBTPS1 -> MBTPS1 {active}
Location: endoplasmic reticulum
Catalysed by: SCAP
Negative regulators: sterols
Followed by: step 2

(2)
SREBP -> SREBP {active}
Location: endoplasmic reticulum
Catalysed by: MBTPS1 {active}
Where:
  SREBP = any of SREBP1 (SREBF1), SREBP2 (SREBF2)
  SREBP {active} = any of SREBP1 (SREBF1), SREBP2 (SREBF2)
Followed by: step 3

(3) Transport
SREBP {active} [endoplasmic reticulum] -> SREBP {active}
Followed by: step 4

(4)
SREBP {active} -> SREBP {active}
Catalysed by: MBTPS2
Followed by: step 5

(5) Transport
SREBP {active} -> SREBP {active} [cytoplasm]
Followed by: step 6

(6) Transport
SREBP {active} [cytoplasm] -> SREBP {active} [nucleus]
Followed by: step 7, step 8, cholesterol biosynthetic process

(7) Gene expression
Product: LDL R (LDLR)
Activators (+): SREBP {active} [nucleus]
Followed by: lipid biosynthetic process

(8) Gene expression
Product: 3-hydroxy-3-methylglutaryl coenzyme a synthetase (HMGCS1)
Activators (+): SREBP {active} [nucleus]
Followed by: lipid biosynthetic process

Genes (7): HMGCS1, LDLR, MBTPS1, MBTPS2, SCAP, SREBF1, SREBF2

Name of the pathway: srebp control of lipid synthesis
BioCarta (as imported by the Pathway Interaction Database) s1ppathway

Outcomes:
- cholesterol biosynthetic process: activators (+): SREBP {active}
- lipid biosynthetic process: activators (+): LDL R (LDLR)
- lipid biosynthetic process: activators (+): 3-hydroxy-3-methylglutaryl coenzyme a synthetase (HMGCS1)